# sorbose PTS system EIIB component
KEGG ortholog K02813
Symbol: sorB
EC: 2.7.1.206

Reactions catalysed
Protein N(pi)-phospho-L-histidine + L-Sorbose <=> Protein histidine + Sorbose 1-phosphate (R04076)

Pathways
Fructose and mannose metabolism (map00051)
Metabolic pathways (map01100)
Phosphotransferase system (PTS) (map02060)

Functional classification
KEGG Orthology (KO) > Brite Hierarchies > Protein families: signaling and cellular processes > Transporters
Enzymes > 2. Transferases > 2.7  Transferring phosphorus-containing groups > 2.7.1  Phosphotransferases with an alcohol group as acceptor > 2.7.1.206  protein-Npi-phosphohistidine---L-sorbose phosphotransferase
Transporters > Phosphotransferase system (PTS) > Enzyme II > Sorbose-specific II component

Cross-references
COG: COG3444
GO: 0008982
TC: 4.A.6.1.3 4.A.6.1.26

References
Yebra MJ et al. Genetics of L-sorbose transport and metabolism in Lactobacillus casei. J Bacteriol 182:155-63 (2000) doi:10.1128/JB.182.1.155-163.2000
